Glycerol-3-phosphate dehydrogenase [NAD(+)], cytoplasmic (GPD1, UniProt P21695)

Organism: Homo sapiens
EC: 1.1.1.8
Copies in the complex: 2

Reactions catalysed
Dihydroxyacetone phosphate + NADH => Glycerol 3-phosphate + NAD